Enzyme: 1,2-beta-oligoglucan phosphorylase
EC 2.4.1.333
Class: Transferases > Glycosyltransferases > Hexosyltransferases
Systematic name: 1,2-beta-D-glucan:phosphate alpha-D-glucosyltransferase

Reaction
[(1->2)-beta-D-glucosyl]n + phosphate = [(1->2)-beta-D-glucosyl]n-1 + alpha-D-glucose 1-phosphate

Reactions in KEGG
1,2-beta-D-Glucan(n) + (n-2) Orthophosphate <=> Sophorose + (n-2) D-Glucose 1-phosphate (R11128)

Substrates
[(1->2)-beta-D-glucosyl]n; phosphate

Products
[(1->2)-beta-D-glucosyl]n-1; alpha-D-glucose 1-phosphate

Comment
The enzyme has been isolated from the bacterium Listeria innocua. It catalyses the reversible phosphorolysis of beta-(1->2)-D-glucans. The minimum length of the substrate for the phosphorolytic reaction is 3 D-glucose units. In the synthetic reaction starting from sophorose and alpha-D-glucose 1-phosphate the average polymerisation degree is 39.

Orthologs
1,2-beta-oligoglucan phosphorylase (K21298)

History
EC 2.4.1.333 created 2014

References
Nakajima M et al. 1,2-beta-Oligoglucan phosphorylase from Listeria innocua. PLoS One 9:e92353 (2014) PMID:24647662
